MNXR154148: 9-methyl-3-hydroxy-decanoyl-ACP hydro-lyase

Reaction: 9-methyl-3-hydroxy-decanoyl-ACP (MNXM1092027) = 9-methyl-trans-dec-2-enoyl-ACP (MNXM1092030) + H2O (WATER)
Not balanced or not checked.
Compounds:
- 9-methyl-3-hydroxy-decanoyl-ACP (MNXM1092027; biggM:9m3hdACP)
- 9-methyl-trans-dec-2-enoyl-ACP (MNXM1092030; biggM:9mtd2eACP)
- H2O (WATER; mnx:WATER), H2O, charge 0, SMILES [H]O[H]

The same reaction in each source database:
- BiGG 9M3HDL (9-methyl-3-hydroxy-decanoyl-ACP hydro-lyase): H2O H2O + 9-methyl-trans-dec-2-enoyl-ACP = 9-methyl-3-hydroxy-decanoyl-ACP
